Organism: Phocaeicola vulgatus (strain ATCC 8482 / DSM 1447 / JCM 5826 / CCUG 4940 / NBRC 14291 / NCTC 11154) (Bacteroides vulgatus)

Sub-pathway: 1-deoxy-D-xylulose 5-phosphate from D-glyceraldehyde 3-phosphate and pyruvate
Step 1 of 1: 1-deoxy-D-xylulose-5-phosphate synthase, gene dxs (BVU_1763), UniProt A6L175, EC 2.2.1.7
  D-glyceraldehyde 3-phosphate + pyruvate + H(+) = 1-deoxy-D-xylulose 5-phosphate + CO2 [RHEA:12605]
  Cofactors: Mg(2+), thiamine diphosphate
  Evidence for the pathway: by sequence model

Pathway: 1-deoxy-D-xylulose 5-phosphate biosynthesis (metabolic intermediate biosynthesis) in Phocaeicola vulgatus (strain ATCC 8482 / DSM 1447 / JCM 5826 / CCUG 4940 / NBRC 14291 / NCTC 11154) (Bacteroides vulgatus).
